CLDN19 (claudin 19)
Homo sapiens, CollecTRI2

Regulator class: other regulator or complex
Content: signed links from curated resources and from text mining of abstracts (ExTRI2); counts in brackets are statements of an increase or a decrease

Activated targets (5):
- BEST1 (bestrophin 1): GOA; PMID 27593915
- FRZB (frizzled related protein): GOA; PMID 27593915
- SLC38A11 (solute carrier family 38 member 11): GOA; PMID 27593915
- SFRP5 (secreted frizzled related protein 5): GOA; PMID 27593915
- TTR (transthyretin): GOA; PMID 27593915

Repressed targets (2):
- MYC (MYC proto-oncogene, bHLH transcription factor): GOA; PMID 27593915
- EGFR (epidermal growth factor receptor): GOA; PMID 27593915
